Curated chemical-gene interactions, Comparative Toxicogenomics Database
Organism: Rattus norvegicus

Effects on cell and tissue processes:
- [colistinmethanesulfonic acid affects amino acid biosynthetic process] which results in decreased abundance of the compound, in Kidney (PMID 35189178)
- [Indomethacin affects amino acid metabolic process] which results in decreased abundance of the compound, in Liver (PMID 36868495)
- [Aconitine affects pantothenate metabolic process] which results in increased abundance of the compound, in Heart (PMID 33236894)

Compound: phosphopantothenic acid (MeSH C011988)
